Organism: Homo sapiens
Source: Phospho.ELM

Substrates and sites (2):
- SMAD2 (SMAD family member 2): S464 TQMGSPSVRCSSMS; S465 QMGSPSVRCSSMS; S467 GSPSVRCSSMS; PMID 9136927
- SMAD1 (SMAD family member 1): S462; S463; S465

Kinase or kinase group: BMPR1B (bone morphogenetic protein receptor type 1B)
